Pathway: L-valine biosynthesis
Organism: Streptococcus suis (strain 98HAH33)

Class: Amino-acid biosynthesis

Sub-pathway: L-valine from pyruvate
Step 2 of 4: Ketol-acid reductoisomerase (NADP(+)), gene ilvC (SSU98_1889), UniProt A4W3V8, EC 1.1.1.86
  (2R)-2,3-dihydroxy-3-methylbutanoate + NADP(+) = (2S)-2-acetolactate + NADPH + H(+) [RHEA:22068]
  (2R,3R)-2,3-dihydroxy-3-methylpentanoate + NADP(+) = (S)-2-ethyl-2-hydroxy-3-oxobutanoate + NADPH + H(+) [RHEA:13493]
  Cofactors: Mg(2+)
  Evidence for the pathway: by sequence model
Step 3 of 4: Dihydroxy-acid dehydratase, gene ilvD (SSU98_1894), UniProt A4W3W3, EC 4.2.1.9
  (2R)-2,3-dihydroxy-3-methylbutanoate => 3-methyl-2-oxobutanoate + H2O [RHEA:24809]
  (2R,3R)-2,3-dihydroxy-3-methylpentanoate => (S)-3-methyl-2-oxopentanoate + H2O [RHEA:27694]
  Cofactors: [2Fe-2S] cluster, Mg(2+)
  Function: Functions in the biosynthesis of branched-chain amino acids. Catalyzes the dehydration of (2R,3R)-2,3-dihydroxy-3-methylpentanoate (2,3-dihydroxy-3-methylvalerate) into 2-oxo-3-methylpentanoate (2-oxo-3-methylvalerate) and of (2R)-2,3-dihydroxy-3-methylbutanoate (2,3-dihydroxyisovalerate) into 2-oxo-3-methylbutanoate (2-oxoisovalerate), the penultimate precursor to L-isoleucine and L-valine, respectively.
  Evidence for the pathway: by sequence model
